Regulator: FBLN5
Type: protein
Organism: Homo sapiens
Identifier: Q9UBX5
Protein name: Fibulin-5

Targets:
FBLN5 up-regulates ELN by binding. PMID 19570982
FBLN5 up-regulates the activity of ELN by binding. PMID 18267938